Organism: Homo sapiens

Receptors in cell-cell communication lists:
1. FFAR2 (Free fatty acid receptor 2): listed by MEBOCOST, MetaLinksDB; metabolite receptor; metabolite activation; PMID 31337751, 34845033, 32997697
2. FFAR3 (Free fatty acid receptor 3): listed by MetaLinksDB; metabolite activation

Ligand: Acetic acid